EC 1.1.1.178, 3-hydroxy-2-methylbutyryl-CoA dehydrogenase (SABIO-RK enzyme)
Other names: (2S,3S)-3-hydroxy-2-methylbutanoyl-CoA:NAD+ oxidoreductase; 2-methyl-3-hydroxybutyryl coenzyme A dehydrogenase; 2-methyl-3-hydroxybutyryl coenzyme A dehydrogenase; 2-methyl-3-hydroxy-butyryl CoA dehydrogenase
Class: Oxidoreductases > Acting on the CH-OH group of donors > With NAD(+) or NADP(+) as acceptor

Reactions measured:
- NAD+ + (S)-3-Hydroxybutanoyl-CoA <-> NADH + H+ + Acetoacetyl-CoA
- NAD+ + (2S,3S)-3-Hydroxy-2-methylbutanoyl-CoA <-> NADH + H+ + 2-Methylacetoacetyl-CoA